MNXR107558: 3-hydroxyphenylacetate,NADH:oxygen oxidoreductase (6-hydroxylating)

Reaction: NADH + 3-hydroxyphenylacetate + H(+) + O2 = homogentisate + NAD(+) + H2O
Mass and charge balanced.
Compounds:
- NADH (MNXM10; chebi:57945), C21H27N7O14P2, charge -2, SMILES NC(=O)C1=CN([C@@H]2O[C@H](COP(=O)([O-])OP(=O)([O-])OC[C@H]3O[C@@H](N4C=NC5=C4N=CN=C5N)[C@H](O)[C@@H]3O)[C@@H](O)[C@H]2O)C=CC1
- 3-hydroxyphenylacetate (MNXM1363626; chebi:58149), C8H7O3, charge -1, SMILES O=C([O-])CC1=CC(O)=CC=C1
- H(+) (MNXM1; mnx:PROTON), H, charge 1, SMILES [H+]
- O2 (MNXM735438; chebi:15379), O2, charge 0, SMILES O=O
- homogentisate (MNXM345; chebi:16169), C8H7O4, charge -1, SMILES O=C([O-])CC1=CC(O)=CC=C1O
- NAD(+) (MNXM8; chebi:57540), C21H26N7O14P2, charge -1, SMILES NC(=O)C1=CC=C[N+]([C@@H]2O[C@H](COP(=O)([O-])OP(=O)([O-])OC[C@H]3O[C@@H](N4C=NC5=C4N=CN=C5N)[C@H](O)[C@@H]3O)[C@@H](O)[C@H]2O)=C1
- H2O (WATER; mnx:WATER), H2O, charge 0, SMILES [H]O[H]
EC numbers: 1.14.13.63 (3-hydroxyphenylacetate 6-hydroxylase)

The same reaction in each source database:
- KEGG R02515 (3-hydroxyphenylacetate,NADH:oxygen oxidoreductase (6-hydroxylating)): 3-Hydroxyphenylacetate + Oxygen + NADH + H+ <=> Homogentisate + NAD+ + H2O
- Rhea 22208: 3-hydroxyphenylacetate + NADH + O2 + H(+) = homogentisate + NAD(+) + H2O
- ModelSEED rxn01821 (3-hydroxyphenylacetate,NADH:oxygen oxidoreductase (6-hydroxylating); 3-hydroxyphenylacetate 6-hydroxylase; 3-hydroxyphenylacetate 6-monooxygenase; 3-hydroxyphenylacetate,NAD(P)H:oxygen oxidoreductase (6-hydroxylating); R02515): NADH + O2 + H+ + 3-Hydroxyphenylacetate = H2O + NAD + Homogentisate
